PyrR regulon
Streptococcus mutans UA159, RegPrecise 3

Biological process: Pyrimidine metabolism
Effector: PyrR
Regulator family: RF00515
Regulog: PyrR - Streptococcaceae
Regulator type: RNA regulatory element
Size: 9 genes in 2 operons
Method: comparative genomics reconstruction; positions are relative to the first gene's start codon

Regulated operons:
- pyrK-pyrD-pyrF-pyrE. Element: AATAACCTTTAATTT... at -131 (score 66.9). Genes: pyrK (SMU.1224): Dihydroorotate dehydrogenase electron transfer subunit (EC 1.3.3.1); pyrD (SMU.1223): Dihydroorotate dehydrogenase, catalytic subunit (EC 1.3.3.1); pyrF (SMU.1222): Orotidine 5'-phosphate decarboxylase (EC 4.1.1.23); pyrE (SMU.1221): Orotate phosphoribosyltransferase (EC 2.4.2.10).
- pyrR-pyrP-pyrB-carA-carB. Element: ATTCCTTTAACACTG... at -133 (score 70.9). Genes: pyrR (SMU.856): Uracil phosphoribosyltransferase (EC 2.4.2.9) / Pyrimidine operon regulatory protein PyrR; pyrP (SMU.857): Xanthine/uracil permease; pyrB (SMU.858): Aspartate carbamoyltransferase (EC 2.1.3.2); carA (SMU.859): Carbamoyl-phosphate synthase small chain (EC 6.3.5.5); carB (SMU.860): Carbamoyl-phosphate synthase large chain (EC 6.3.5.5).
